Ximelagatran Drug Metabolism Action Pathway (SMP0143941, PW145609)

Organism: Homo sapiens
Category: Metabolite Pathway / Drug Action

Compounds and other labels in the diagram:
Ximelagatran